Automatic matches of the figure's words to Homo sapiens gene names (unchecked): MYC, CIITA, EGFR, CREBBP, EZH2, IFNG, IRF2, STAT1, HLA-DRA, CD74

Caption: Green text: expression/over-expression negatively regulates antigen presentation. Red text: reduced/loss of expression negatively regulates antigen presentation.
Paper: Regulation of the antigen presentation machinery in cancer and its implication for immune surveillance. Adithya Balasubramanian, et al. Biochem Soc Trans. 2022 Apr 29;50(2):825-837. PMC9162455, F2
Pathway figure: Down-regulation of MHC-II antigen presentation pathway by tumour cells and possible therapeutic targets
